Reaction: UDP (MNXM1102128) + beta-D-gentiobiosyl beta-D-glucosyl crocetin (MNXM3929) = UDP-alpha-D-glucose (MNXM1364019) + crocin-3 (MNXM1369547)
Mass and charge balanced.
Compounds:
- UDP (MNXM1102128; chebi:58223), C9H11N2O12P2, charge -3, SMILES O=C1C=CN([C@@H]2O[C@H](COP(=O)([O-])OP(=O)([O-])[O-])[C@@H](O)[C@H]2O)C(=O)N1
- beta-D-gentiobiosyl beta-D-glucosyl crocetin (MNXM3929; chebi:62771), C38H54O19, charge 0, SMILES CC(/C=C/C=C(\C)C(=O)O[C@@H]1O[C@H](CO)[C@@H](O)[C@H](O)[C@H]1O)=C\C=C\C=C(C)\C=C\C=C(/C)C(=O)O[C@@H]1O[C@H](CO[C@@H]2O[C@H](CO)[C@@H](O)[C@H](O)[C@H]2O)[C@@H](O)[C@H](O)[C@H]1O
- UDP-alpha-D-glucose (MNXM1364019; chebi:58885), C15H22N2O17P2, charge -2, SMILES O=C1C=CN([C@@H]2O[C@H](COP(=O)([O-])OP(=O)([O-])O[C@H]3O[C@H](CO)[C@@H](O)[C@H](O)[C@H]3O)[C@@H](O)[C@H]2O)C(=O)N1
- crocin-3 (MNXM1369547; metacycM:CPD-8664), C32H43O14, charge -1, SMILES CC(/C=C/C=C(\C)C(=O)[O-])=C\C=C\C=C(C)\C=C\C=C(/C)C(=O)O[C@H]1O[C@H](CO[C@@H]2O[C@H](CO)[C@@H](O)[C@H](O)[C@H]2O)[C@@H](O)[C@H](O)[C@H]1O

The same reaction in each source database:
- MetaCyc: UDP-alpha-D-glucose + crocin-3 => crocin-2 + UDP

Names: gentiobiosyl crocetin glucosyltransferase; crocetin glucosyltransferase
EC numbers: 2.4.1.271 (crocetin glucosyltransferase)
Source identifiers: MetaCyc RXN-8475
MetaNetX MNXR197587
